Organism: Bifidobacterium dentium Bd1
Source: RegPrecise 3
Regulator type: Transcription factor
Regulation mode: repressor
Size: 3 genes in 2 operons
Method: comparative genomics reconstruction; positions are relative to the first gene's start codon

Regulated operons:
- nrdH. Sites: CCACTATATGCAGTGG at -126 (score 4.7); CCACTACAGGTAGTGT at -94 (score 4.7). Genes: nrdH (BDP_0182): Glutaredoxin-like protein NrdH, required for reduction of Ribonucleotide reductase class Ib.
- nrdD-nrdG. Site: CTACTAGATATAGTGC at -112 (score 4.8). Genes: nrdD (BDP_1694): Ribonucleotide reductase of class III (anaerobic), large subunit (EC 1.17.4.2); nrdG (BDP_1693): Ribonucleotide reductase of class III (anaerobic), activating protein (EC 1.97.1.4).

Regulon: NrdR regulon
Biological process: Deoxyribonucleotide biosynthesis
Effector: Deoxyribonucleotides
Regulator family: NrdR
Regulator locus tag: BDP_1554
Regulog: NrdR - Bifidobacteriaceae
